Organism: Homo sapiens
Source: UniProt family, family

Members (19):
1. BTN1A1, BTN2A1, BTN2A2, BTN2A3P, BTN3A1, BTN3A2, BTN3A3, BTNL10P, BTNL2, BTNL3, BTNL8, BTNL9, CD274, CD276, ERMAP, ICOSLG, MOG, PDCD1LG2, VTCN1

Category: Immunoglobulin superfamily, BTN/MOG